Reaction: Phosphatidylinositol(16:1(9Z)/16:1(9Z)) + phosphate = 1-Phosphatidyl-1D-myo-inositol 3-phosphate(16:1(9Z)/16:1(9Z)) + H2O
Not balanced or not checked.

The same reaction in each source database:
- BiGG: Phosphate + Phosphatidylinositol(16:1(9Z)/16:1(9Z)) = H2O H2O + 1-Phosphatidyl-1D-myo-inositol 3-phosphate(16:1(9Z)/16:1(9Z))

Names: Phosphatidylinositol 3-phosphatase (16:1(9Z)/16:1(9Z))

Source identifiers: BiGG PIP3P_HDE_HDE_c
MetaNetX MNXR160774
